microRNA: hsa-miR-146a-3p
Species: Homo sapiens
Database: miRTarBase
Content: experimentally tested microRNA to target interactions; genes are those of the organism named

Repressed targets with strong evidence (9):
- BRMS1 (BRMS1 transcriptional repressor and anoikis regulator): Luciferase reporter assay, Western blotting; PMID 34096224
- AQP4 (aquaporin 4): Luciferase reporter assay, qRT-PCR (site UUCUUAUCAUUAAACCACAGGAU); PMID 33192260
- RTN4 (reticulon 4): Luciferase reporter assay, Western blotting, qRT-PCR, Flow cytometry; PMID 32400849
- PTTG1 (PTTG1 regulator of sister chromatid separation, securin): Luciferase reporter assay, qRT-PCR, Western blot (site ATTTCTTAGTGCTTCAGAGTT, ATTTCTTAGTGCTGGATCGTT); PMID 27893422
- GABPA (GA binding protein transcription factor subunit alpha): Luciferase reporter assay, Western blotting, Immunoprecipitaion (IP), qRT-PCR; PMID 32303750
- MAFG (MAF bZIP transcription factor G): Luciferase reporter assay, qRT-PCR, Western blotting; PMID 32176822
- CXCR4 (C-X-C motif chemokine receptor 4): Flow, Luciferase reporter assay, qRT-PCR, Western blot; PMID 27904770
- CEACAM6 (CEA cell adhesion molecule 6): Luciferase reporter assay, Western blotting, qRT-PCR; PMID 32648688
- NRP2 (neuropilin 2): Luciferase reporter assay, Western blotting, qRT-PCR; PMID 33396906

Weak evidence from CLASH, PMID 23622248 (1):
PLXNA1

Weak evidence from HITS-CLIP, PMID 19536157 (12):
PDIA3, WDR33, ZNF391, MNT, PLEKHH2, SARM1, FOXE1, PSG4, RNF125, TXNL1, ULK2, VMA12

Weak evidence from HITS-CLIP, PMID 23313552 (5):
ZNF185 SKIL RREB1 ZNF544 IRS2

Weak evidence from HITS-CLIP, PMID 23706177 (1):
WDR73

Weak evidence from HITS-CLIP, PMID 23824327 (21):
SPATS2 NHERF2 BAZ2A DARS2 IFI44L ELOC GBP6 LILRB2 P2RX7 SH3TC2 BCAT1 DEPTOR ADPRH VMAC ZNF175 RAB8A ZNF428 HLCS SLFN5 SPCS1 TLX1

Weak evidence from HITS-CLIP, PMID 24906430 (2):
- CD300E (CD300e molecule)
- ERBB2 (erb-b2 receptor tyrosine kinase 2)

Weak evidence from PAR-CLIP, PMID 20371350 (9):
- ADCY2 (adenylate cyclase 2)
- CORO1C (coronin 1C)
- PAGR1 (PAXIP1 associated glutamate rich protein 1)
- ZFP1 (ZFP1 zinc finger protein)
- ZNF286A (zinc finger protein 286A)
- ZNF415 (zinc finger protein 415)
- ZNF487 (zinc finger protein 487)
- ZNF678 (zinc finger protein 678)
- ZNF708 (zinc finger protein 708)

Weak evidence from PAR-CLIP, PMID 21572407 (7):
- APIP (APAF1 interacting protein)
- H2BC21 (H2B clustered histone 21)
- HNRNPA0 (heterogeneous nuclear ribonucleoprotein A0)
- MXD1 (MAX dimerization protein 1)
- PRKAB2 (protein kinase AMP-activated non-catalytic subunit beta 2)
- TMA16 (translation machinery associated 16 homolog)
- ZNF264 (zinc finger protein 264)

Weak evidence from PAR-CLIP, PMID 22012620 (7):
ICOSLG, LINC02873, NDNF, RNF19B, SLC8A1, SOD2, ZNF675

Weak evidence from PAR-CLIP, PMID 22100165 (5):
HLA-DOA, NHLH2, ARL10, GPR107, SIX1

Weak evidence from PAR-CLIP, PMID 23446348 (36):
A1CF, ACTN4, DDX3X, FOXN2, GADL1, H1-2, H1-4, H1-5, H2AC1, H2AC12, H2AC13, H2AC14, H2AC18, H2AC19, H2AC7, H2AC8, H2BC1, H2BC13, H2BC17, H2BC26, H2BC3, H2BC6, H2BC8, H2BC9, H3C1,
H3C10, H3C12, H3C13, H3C2, H3C3, H3C4, H3C7, ITPRID2, TEP1, ZFP69B, ZNF616

Weak evidence from PAR-CLIP, PMID 23592263 (2):
H3C14 H3C15

Weak evidence from PAR-CLIP, PMID 23708386 (1):
- TMEM167A (transmembrane protein 167A)

Weak evidence from PAR-CLIP, PMID 24398324 (1):
EEF2

Weak evidence from PAR-CLIP, PMID 26701625 (1):
SPECC1L

Weak evidence from PAR-CLIP, PMID 27292025 (2):
- PSD4 (pleckstrin and Sec7 domain containing 4)
- CEP57 (centrosomal protein 57)
